Regulator: TFC7 (part 2 of 3)
Species: Saccharomyces cerevisiae S288C
Database: Saccharomyces Genome Database
Regulator gene: YOR110W, transcription factor TFIIIC subunit TFC7

- BUD13 (YGL174W), Bud13p: chromatin immunoprecipitation-chip, cellular response to heat
- SAE2 (YGL175C), ssDNA endodeoxyribonuclease SAE2: chromatin immunoprecipitation-chip, cellular response to heat
- YGL176C, uncharacterized protein: chromatin immunoprecipitation-chip, cellular response to heat
- STR3 (YGL184C), cystathionine beta-lyase STR3: chromatin immunoprecipitation-chip, cellular response to heat
- YGL188C-A, uncharacterized protein: chromatin immunoprecipitation-chip, cellular response to heat
- KEX1 (YGL203C), serine-type carboxypeptidase: chromatin immunoprecipitation-chip, cellular response to heat
- CHC1 (YGL206C), clathrin heavy chain: chromatin immunoprecipitation-chip, cellular response to heat
- NCS6 (YGL211W), Ncs6p: chromatin immunoprecipitation-chip, cellular response to heat
- SAP4 (YGL229C), Sap4p: chromatin immunoprecipitation-chip, cellular response to heat
- SEC15 (YGL233W), Rab GTPase-binding exocyst subunit SEC15: chromatin immunoprecipitation-chip, cellular response to heat
- YGL235W, uncharacterized protein: chromatin immunoprecipitation-chip, cellular response to heat
- RTF1 (YGL244W), RNA polymerase-associated protein: chromatin immunoprecipitation-chip, cellular response to heat
- BRR6 (YGL247W), Brr6p: chromatin immunoprecipitation-chip, cellular response to heat
- FZF1 (YGL254W), Fzf1p: chromatin immunoprecipitation-chip, cellular response to heat
- YPS5 (YGL259W), Yps5p: chromatin immunoprecipitation-chip, cellular response to heat
- CUL3 (YGR003W), cullin CUL3: chromatin immunoprecipitation-chip, cellular response to heat
- ECT1 (YGR007W), ethanolamine-phosphate cytidylyltransferase: chromatin immunoprecipitation-chip, cellular response to heat
- STF2 (YGR008C), ATPase-stabilizing factor family protein: chromatin immunoprecipitation-chip, cellular response to heat
- GSC2 (YGR032W), 1,3-beta-glucan synthase GSC2: chromatin immunoprecipitation-chip, cellular response to heat
- YGR038C-B, gag-pol fusion protein: chromatin immunoprecipitation-chip, cellular response to heat
- KSS1 (YGR040W), mitogen-activated serine/threonine-protein kinase KSS1: chromatin immunoprecipitation-chip, cellular response to heat
- TFC4 (YGR047C), transcription factor TFIIIC subunit TFC4: chromatin immunoprecipitation-chip, cellular response to heat
- MUP1 (YGR055W), Mup1p: chromatin immunoprecipitation-chip, cellular response to heat
- MRPL25 (YGR076C), mitochondrial 54S ribosomal protein mL59 MRPL25: chromatin immunoprecipitation-chip, cellular response to heat
- PAC10 (YGR078C), tubulin-binding prefolding complex subunit PAC10: chromatin immunoprecipitation-chip, cellular response to heat
- YGR079W, uncharacterized protein: chromatin immunoprecipitation-chip, cellular response to heat
- SLX9 (YGR081C), Slx9p: chromatin immunoprecipitation-chip, cellular response to heat
- TOM20 (YGR082W), TOM complex receptor protein TOM20: chromatin immunoprecipitation-chip, cellular response to heat
- GCD2 (YGR083C), translation initiation factor eIF2B subunit delta: chromatin immunoprecipitation-chip, cellular response to heat
- RPL11B (YGR085C), 60S ribosomal protein uL5 RPL11B: chromatin immunoprecipitation-chip, cellular response to heat
- TEL2 (YGR099W), Tel2p: chromatin immunoprecipitation-chip, cellular response to heat
- GTF1 (YGR102C), glutamyl-tRNA(Gln) amidotransferase subunit F: chromatin immunoprecipitation-chip, cellular response to heat
- SRB5 (YGR104C), Srb5p: chromatin immunoprecipitation-chip, cellular response to heat
- VOA1 (YGR106C), Voa1p: chromatin immunoprecipitation-chip, cellular response to heat
- MEP1 (YGR121C), ammonium permease MEP1: chromatin immunoprecipitation-chip, cellular response to heat
- YGR121W-A, uncharacterized protein: chromatin immunoprecipitation-chip, cellular response to heat
- YGR122W, uncharacterized protein: chromatin immunoprecipitation-chip, cellular response to heat
- PHB1 (YGR132C), prohibitin subunit PHB1: chromatin immunoprecipitation-chip, cellular response to heat
- CAF130 (YGR134W), CCR4-NOT core subunit CAF130: chromatin immunoprecipitation-chip, cellular response to heat
- VPS62 (YGR141W), Vps62p: chromatin immunoprecipitation-chip, cellular response to heat
- YGR146C-A, uncharacterized protein: chromatin immunoprecipitation-chip, cellular response to heat
- NAT2 (YGR147C), Nat2p: chromatin immunoprecipitation-chip, cellular response to heat
- GPC1 (YGR149W), glycerophosphocholine acyltransferase: chromatin immunoprecipitation-chip, cellular response to heat
- CCM1 (YGR150C), Ccm1p: chromatin immunoprecipitation-chip, cellular response to heat
- NSR1 (YGR159C), Nsr1p: chromatin immunoprecipitation-chip, cellular response to heat
- MRPS35 (YGR165W), mitochondrial 37S ribosomal protein mS45 MRPS35: chromatin immunoprecipitation-chip, cellular response to heat
- LSO2 (YGR169C-A), Lso2p: chromatin immunoprecipitation-chip, cellular response to heat
- MSM1 (YGR171C), methionine--tRNA ligase MSM1: chromatin immunoprecipitation-chip, cellular response to heat
- ERG1 (YGR175C), squalene monooxygenase: chromatin immunoprecipitation-chip, cellular response to heat
- SNG1 (YGR197C), Sng1p: chromatin immunoprecipitation-chip, cellular response to heat
- ADE3 (YGR204W), trifunctional formate-tetrahydrofolate ligase/methenyltetrahydrofolate cyclohydrolase/methylenetetrahydrofolate dehydrogenase ADE3: chromatin immunoprecipitation-chip, cellular response to heat
- CIR1 (YGR207C), Cir1p: chromatin immunoprecipitation-chip, cellular response to heat
- GPI1 (YGR216C), phosphatidylinositol N-acetylglucosaminyltransferase: chromatin immunoprecipitation-chip, cellular response to heat
- MRPL9 (YGR220C), mitochondrial 54S ribosomal protein uL3m MRPL9: chromatin immunoprecipitation-chip, cellular response to heat
- PET54 (YGR222W), Pet54p: chromatin immunoprecipitation-chip, cellular response to heat
- AMA1 (YGR225W), Ama1p: chromatin immunoprecipitation-chip, cellular response to heat
- SMI1 (YGR229C), Smi1p: chromatin immunoprecipitation-chip, cellular response to heat
- BNS1 (YGR230W), Bns1p: chromatin immunoprecipitation-chip, cellular response to heat
- YHB1 (YGR234W), flavohemoglobin: chromatin immunoprecipitation-chip, cellular response to heat
- MIC26 (YGR235C), Mic26p: chromatin immunoprecipitation-chip, cellular response to heat
- YGR237C, uncharacterized protein: chromatin immunoprecipitation-chip, cellular response to heat
- PEX21 (YGR239C), Pex21p: chromatin immunoprecipitation-chip, cellular response to heat
- CPD1 (YGR247W), 2',3'-cyclic-nucleotide 3'-phosphodiesterase: chromatin immunoprecipitation-chip, cellular response to heat
- APL6 (YGR261C), AP-3 complex subunit beta: chromatin immunoprecipitation-chip, cellular response to heat
- MES1 (YGR264C), methionine--tRNA ligase MES1: chromatin immunoprecipitation-chip, cellular response to heat
- SLH1 (YGR271W), RNA helicase: chromatin immunoprecipitation-chip, cellular response to heat
- RTT102 (YGR275W), Rtt102p: chromatin immunoprecipitation-chip, cellular response to heat
- RNH70 (YGR276C), Rnh70p: chromatin immunoprecipitation-chip, cellular response to heat
- CAB4 (YGR277C), putative pantetheine-phosphate adenylyltransferase: chromatin immunoprecipitation-chip, cellular response to heat
- YOR1 (YGR281W), ATP-binding cassette transporter YOR1: chromatin immunoprecipitation-chip, cellular response to heat
- UPA1 (YGR283C), putative methyltransferase: chromatin immunoprecipitation-chip, cellular response to heat
- BIO2 (YGR286C), biotin synthase: chromatin immunoprecipitation-chip, cellular response to heat
- PAU12 (YGR294W), seripauperin PAU12: chromatin immunoprecipitation-chip, cellular response to heat
- YRF1-3 (YGR296W), Y' element ATP-dependent helicase protein 1 copy 3: chromatin immunoprecipitation-chip, cellular response to heat
- YLF2 (YHL014C), Ylf2p: chromatin immunoprecipitation-chip, cellular response to heat
- RPS20 (YHL015W), 40S ribosomal protein uS10 RPS20: chromatin immunoprecipitation-chip, cellular response to heat
- APM2 (YHL019C), Apm2p: chromatin immunoprecipitation-chip, cellular response to heat
- OPI1 (YHL020C), transcriptional regulator OPI1: chromatin immunoprecipitation-chip, cellular response to heat
- NPR3 (YHL023C), Npr3p: chromatin immunoprecipitation-chip, cellular response to heat
- SNF6 (YHL025W), Snf6p: chromatin immunoprecipitation-chip, cellular response to heat
- OCA5 (YHL029C), Oca5p: chromatin immunoprecipitation-chip, cellular response to heat
- ECM29 (YHL030W), Ecm29p: chromatin immunoprecipitation-chip, cellular response to heat
- GUT1 (YHL032C), glycerol kinase: chromatin immunoprecipitation-chip, cellular response to heat
- YHL048C-A, uncharacterized protein: chromatin immunoprecipitation-chip, cellular response to heat
- TIM10 (YHR005C-A), protein transporter TIM10: chromatin immunoprecipitation-chip, cellular response to heat
- ERG11 (YHR007C), sterol 14-demethylase: chromatin immunoprecipitation-chip, cellular response to heat
- SOD2 (YHR008C), superoxide dismutase SOD2: chromatin immunoprecipitation-chip, cellular response to heat
- ARD1 (YHR013C), peptide alpha-N-acetyltransferase complex A subunit ARD1: chromatin immunoprecipitation-chip, cellular response to heat
- ARG4 (YHR018C), argininosuccinate lyase ARG4: chromatin immunoprecipitation-chip, cellular response to heat
- SLT2 (YHR030C), mitogen-activated serine/threonine-protein kinase SLT2: chromatin immunoprecipitation-chip, cellular response to heat
- COX6 (YHR051W), cytochrome c oxidase subunit VI: chromatin immunoprecipitation-chip, cellular response to heat
- NOP10 (YHR072W-A), snoRNP complex protein NOP10: chromatin immunoprecipitation-chip, cellular response to heat
- OSH3 (YHR073W), oxysterol-binding protein related protein OSH3: chromatin immunoprecipitation-chip, cellular response to heat
- TRA1 (YHR099W), histone acetyltransferase TRA1: chromatin immunoprecipitation-chip, cellular response to heat
- CHS7 (YHR142W), Chs7p: chromatin immunoprecipitation-chip, cellular response to heat
- DCD1 (YHR144C), deoxycytidine monophosphate deaminase: chromatin immunoprecipitation-chip, cellular response to heat
- SPO12 (YHR152W), Spo12p: chromatin immunoprecipitation-chip, cellular response to heat
- LAM1 (YHR155W), Lam1p: chromatin immunoprecipitation-chip, cellular response to heat
- REC104 (YHR157W), Rec104p: chromatin immunoprecipitation-chip, cellular response to heat
- FMO1 (YHR176W), N,N-dimethylaniline monooxygenase: chromatin immunoprecipitation-chip, cellular response to heat
- GND1 (YHR183W), phosphogluconate dehydrogenase (decarboxylating) GND1: chromatin immunoprecipitation-chip, cellular response to heat
- PFS1 (YHR185C), Pfs1p: chromatin immunoprecipitation-chip, cellular response to heat
- CTF8 (YHR191C), Ctf8p: chromatin immunoprecipitation-chip, cellular response to heat
- MDM31 (YHR194W), Mdm31p: chromatin immunoprecipitation-chip, cellular response to heat
- NBL1 (YHR199C-A), borealin: chromatin immunoprecipitation-chip, cellular response to heat
- YHR213W-B, uncharacterized protein: chromatin immunoprecipitation-chip, cellular response to heat
- YHR214C-B, gag-pol fusion protein: chromatin immunoprecipitation-chip, cellular response to heat
- YHR214C-C, gag protein: chromatin immunoprecipitation-chip, cellular response to heat
- YHR214C-E, uncharacterized protein: chromatin immunoprecipitation-chip, cellular response to heat
- URM1 (YIL008W), ubiquitin-related modifier URM1: chromatin immunoprecipitation-chip, cellular response to heat
- EST3 (YIL009C-A), telomerase subunit EST3: chromatin immunoprecipitation-chip, cellular response to heat
- ATG45 (YIL024C), Atg45p: chromatin immunoprecipitation-chip, cellular response to heat
- IRR1 (YIL026C), cohesin subunit IRR1: chromatin immunoprecipitation-chip, cellular response to heat
- NOT3 (YIL038C), CCR4-NOT core subunit NOT3: chromatin immunoprecipitation-chip, cellular response to heat
- APQ12 (YIL040W), Apq12p: chromatin immunoprecipitation-chip, cellular response to heat
- YIL055C, uncharacterized protein: chromatin immunoprecipitation-chip, cellular response to heat
- SNP1 (YIL061C), U1 snRNP complex subunit SNP1: chromatin immunoprecipitation-chip, cellular response to heat
- SPO22 (YIL073C), Spo22p: chromatin immunoprecipitation-chip, cellular response to heat
- SEC28 (YIL076W), coatomer subunit epsilon: chromatin immunoprecipitation-chip, cellular response to heat
- BMT5 (YIL096C), 25S rRNA (uracil2634-N3)-methyltransferase: chromatin immunoprecipitation-chip, cellular response to heat
- YIL102C, uncharacterized protein: chromatin immunoprecipitation-chip, cellular response to heat
- POG1 (YIL122W), Pog1p: chromatin immunoprecipitation-chip, cellular response to heat
- SIM1 (YIL123W), putative glucosidase SIM1: chromatin immunoprecipitation-chip, cellular response to heat
- TAO3 (YIL129C), Tao3p: chromatin immunoprecipitation-chip, cellular response to heat
- RPL16A (YIL133C), 60S ribosomal protein uL13 RPL16A: chromatin immunoprecipitation-chip, cellular response to heat
- VHS2 (YIL135C), Vhs2p: chromatin immunoprecipitation-chip, cellular response to heat
- REV7 (YIL139C), Rev7p: chromatin immunoprecipitation-chip, cellular response to heat
- BNR1 (YIL159W), formin BNR1: chromatin immunoprecipitation-chip, cellular response to heat
- SOA1 (YIL166C), Soa1p: chromatin immunoprecipitation-chip, cellular response to heat
- MPH1 (YIR002C), 3'-5' DNA helicase: chromatin immunoprecipitation-chip, cellular response to heat
- AIM21 (YIR003W), Aim21p: chromatin immunoprecipitation-chip, cellular response to heat
- PAN1 (YIR006C), actin cytoskeleton-regulatory complex protein PAN1: chromatin immunoprecipitation-chip, cellular response to heat
- EGH1 (YIR007W), hydrolase: chromatin immunoprecipitation-chip, cellular response to heat
- MSL1 (YIR009W), U2 snRNP complex subunit MSL1: chromatin immunoprecipitation-chip, cellular response to heat
- STS1 (YIR011C), Sts1p: chromatin immunoprecipitation-chip, cellular response to heat
- SQT1 (YIR012W), Sqt1p: chromatin immunoprecipitation-chip, cellular response to heat
- RPR2 (YIR015W), ribonuclease P protein subunit RPR2: chromatin immunoprecipitation-chip, cellular response to heat
- YIR016W, uncharacterized protein: chromatin immunoprecipitation-chip, cellular response to heat
- DAL1 (YIR027C), allantoinase: chromatin immunoprecipitation-chip, cellular response to heat
- MGA2 (YIR033W), Mga2p: chromatin immunoprecipitation-chip, cellular response to heat
- LYS1 (YIR034C), saccharopine dehydrogenase (NAD+, L-lysine-forming): chromatin immunoprecipitation-chip, cellular response to heat
- GTT1 (YIR038C), bifunctional glutathione transferase/peroxidase: chromatin immunoprecipitation-chip, cellular response to heat
- YPS6 (YIR039C), aspartyl protease: chromatin immunoprecipitation-chip, cellular response to heat
- CTK2 (YJL006C), Ctk2p: chromatin immunoprecipitation-chip, cellular response to heat
- RPC17 (YJL011C), DNA-directed RNA polymerase III subunit RPC17: chromatin immunoprecipitation-chip, cellular response to heat
- APS3 (YJL024C), Aps3p: chromatin immunoprecipitation-chip, cellular response to heat
- RRN7 (YJL025W), Rrn7p: chromatin immunoprecipitation-chip, cellular response to heat
- VPS53 (YJL029C), Vps53p: chromatin immunoprecipitation-chip, cellular response to heat
- YJL052C-A, uncharacterized protein: chromatin immunoprecipitation-chip, cellular response to heat
- TDH1 (YJL052W), glyceraldehyde-3-phosphate dehydrogenase (phosphorylating) TDH1: chromatin immunoprecipitation-chip, cellular response to heat
- YHC3 (YJL059W), amino acid transporter YHC3: chromatin immunoprecipitation-chip, cellular response to heat
- DLS1 (YJL065C), Dls1p: chromatin immunoprecipitation-chip, cellular response to heat
- UTP18 (YJL069C), Utp18p: chromatin immunoprecipitation-chip, cellular response to heat
- SMC3 (YJL074C), cohesin subunit SMC3: chromatin immunoprecipitation-chip, cellular response to heat
- ARP4 (YJL081C), Arp4p: chromatin immunoprecipitation-chip, cellular response to heat
- KHA1 (YJL094C), Kha1p: chromatin immunoprecipitation-chip, cellular response to heat
- CHS6 (YJL099W), Chs6p: chromatin immunoprecipitation-chip, cellular response to heat
- MEF2 (YJL102W), mitochondrial elongation factor MEF2: chromatin immunoprecipitation-chip, cellular response to heat
- PAM16 (YJL104W), import motor complex subunit PAM16: chromatin immunoprecipitation-chip, cellular response to heat
- ASF1 (YJL115W), nucleosome assembly factor ASF1: chromatin immunoprecipitation-chip, cellular response to heat
- ALB1 (YJL122W), Alb1p: chromatin immunoprecipitation-chip, cellular response to heat
- PBS2 (YJL128C), mitogen-activated protein kinase kinase PBS2: chromatin immunoprecipitation-chip, cellular response to heat
- TRK1 (YJL129C), Trk1p: chromatin immunoprecipitation-chip, cellular response to heat
- DPI8 (YJL133C-A), Dpi8p: chromatin immunoprecipitation-chip, cellular response to heat
- GLG2 (YJL137C), glycogenin glucosyltransferase GLG2: chromatin immunoprecipitation-chip, cellular response to heat
- YUR1 (YJL139C), mannosyltransferase YUR1: chromatin immunoprecipitation-chip, cellular response to heat
- RPB4 (YJL140W), DNA-directed RNA polymerase II subunit RPB4: chromatin immunoprecipitation-chip, cellular response to heat
- TIM17 (YJL143W), protein transporter TIM17: chromatin immunoprecipitation-chip, cellular response to heat
- JJJ2 (YJL162C), Jjj2p: chromatin immunoprecipitation-chip, cellular response to heat
- TPK1 (YJL164C), cAMP-dependent protein kinase catalytic subunit TPK1: chromatin immunoprecipitation-chip, cellular response to heat
- SET2 (YJL168C), histone methyltransferase SET2: chromatin immunoprecipitation-chip, cellular response to heat
- ATP12 (YJL180C), ATP synthase complex assembly protein ATP12: chromatin immunoprecipitation-chip, cellular response to heat
- GON7 (YJL184W), chromatin DNA-binding EKC/KEOPS complex subunit GON7: chromatin immunoprecipitation-chip, cellular response to heat
- ATG36 (YJL185C), Atg36p: chromatin immunoprecipitation-chip, cellular response to heat
- SWE1 (YJL187C), tyrosine protein kinase SWE1: chromatin immunoprecipitation-chip, cellular response to heat
- YJL193W, uncharacterized protein: chromatin immunoprecipitation-chip, cellular response to heat
- ELO1 (YJL196C), fatty acid elongase ELO1: chromatin immunoprecipitation-chip, cellular response to heat
- YJL206C, uncharacterized protein: chromatin immunoprecipitation-chip, cellular response to heat
- LAA1 (YJL207C), AP-1 complex accessory protein LAA1: chromatin immunoprecipitation-chip, cellular response to heat
- CBP1 (YJL209W), Cbp1p: chromatin immunoprecipitation-chip, cellular response to heat
- OPT1 (YJL212C), oligopeptide transporter OPT1: chromatin immunoprecipitation-chip, cellular response to heat
- YJL213W, uncharacterized protein: chromatin immunoprecipitation-chip, cellular response to heat
- IMA5 (YJL216C), oligo-1,6-glucosidase IMA5: chromatin immunoprecipitation-chip, cellular response to heat
- REE1 (YJL217W), Ree1p: chromatin immunoprecipitation-chip, cellular response to heat
- YJL218W, acetyltransferase: chromatin immunoprecipitation-chip, cellular response to heat
- RAV1 (YJR033C), Rav1p: chromatin immunoprecipitation-chip, cellular response to heat
- MLO127 (YJR039W), Mlo127p: chromatin immunoprecipitation-chip, cellular response to heat
- URB2 (YJR041C), ribosome biogenesis protein URB2: chromatin immunoprecipitation-chip, cellular response to heat
- NUP85 (YJR042W), Nup85p: chromatin immunoprecipitation-chip, cellular response to heat
- POL32 (YJR043C), DNA polymerase delta subunit POL32: chromatin immunoprecipitation-chip, cellular response to heat
- SSC1 (YJR045C), Hsp70 family ATPase SSC1: chromatin immunoprecipitation-chip, cellular response to heat
- ANB1 (YJR047C), translation elongation factor eIF-5A: chromatin immunoprecipitation-chip, cellular response to heat
- RAD7 (YJR052W), UV-damaged DNA-binding protein RAD7: chromatin immunoprecipitation-chip, cellular response to heat
- BFA1 (YJR053W), Bfa1p: chromatin immunoprecipitation-chip, cellular response to heat
- HIT1 (YJR055W), Hit1p: chromatin immunoprecipitation-chip, cellular response to heat
- BNA2 (YJR078W), dioxygenase BNA2: chromatin immunoprecipitation-chip, cellular response to heat
- YJR084W, uncharacterized protein: chromatin immunoprecipitation-chip, cellular response to heat
- GRR1 (YJR090C), SCF ubiquitin ligase complex subunit GRR1: chromatin immunoprecipitation-chip, cellular response to heat
- YUH1 (YJR099W), ubiquitin-specific protease YUH1: chromatin immunoprecipitation-chip, cellular response to heat
- RSM26 (YJR101W), mitochondrial 37S ribosomal protein mS42 RSM26: chromatin immunoprecipitation-chip, cellular response to heat
- CPA2 (YJR109C), carbamoyl-phosphate synthase (glutamine-hydrolyzing) CPA2: chromatin immunoprecipitation-chip, cellular response to heat
- YMR1 (YJR110W), phosphatidylinositol-3-phosphatase YMR1: chromatin immunoprecipitation-chip, cellular response to heat
- NNF1 (YJR112W), MIND complex subunit NNF1: chromatin immunoprecipitation-chip, cellular response to heat
- LLP1 (YJR112W-A), dolichol-linked oligosaccharide pyrophosphatase LLP1: chromatin immunoprecipitation-chip, cellular response to heat
- STE24 (YJR117W), zinc metalloprotease: chromatin immunoprecipitation-chip, cellular response to heat
- ILM1 (YJR118C), Ilm1p: chromatin immunoprecipitation-chip, cellular response to heat
- JHD2 (YJR119C), histone demethylase: chromatin immunoprecipitation-chip, cellular response to heat
- DMO1 (YJR120W), Dmo1p: chromatin immunoprecipitation-chip, cellular response to heat
- STR2 (YJR130C), cystathionine gamma-synthase: chromatin immunoprecipitation-chip, cellular response to heat
- NMD5 (YJR132W), Nmd5p: chromatin immunoprecipitation-chip, cellular response to heat
- MET5 (YJR137C), sulfite reductase (NADPH) subunit beta: chromatin immunoprecipitation-chip, cellular response to heat
- AUR1 (YKL004W), inositol phosphorylceramide synthase: chromatin immunoprecipitation-chip, cellular response to heat
- UFD4 (YKL010C), putative ubiquitin-protein ligase UFD4: chromatin immunoprecipitation-chip, cellular response to heat
- PRP40 (YKL012W), snoRNA-splicing protein PRP40: chromatin immunoprecipitation-chip, cellular response to heat
- URB1 (YKL014C), Urb1p: chromatin immunoprecipitation-chip, cellular response to heat
- PUT3 (YKL015W), Put3p: chromatin immunoprecipitation-chip, cellular response to heat
- SWD2 (YKL018W), WD-repeat containing protein SWD2: chromatin immunoprecipitation-chip, cellular response to heat
- RAM2 (YKL019W), bifunctional protein farnesyltransferase/protein geranylgeranyltransferase: chromatin immunoprecipitation-chip, cellular response to heat
- SKA1 (YKL023W), Ska1p: chromatin immunoprecipitation-chip, cellular response to heat
- PHD1 (YKL043W), Phd1p: chromatin immunoprecipitation-chip, cellular response to heat
- YKL069W, L-methionine (R)-S-oxide reductase: chromatin immunoprecipitation-chip, cellular response to heat
- STB6 (YKL072W), Stb6p: chromatin immunoprecipitation-chip, cellular response to heat
- AAT1 (YKL106W), aspartate transaminase AAT1: chromatin immunoprecipitation-chip, cellular response to heat
- YKL107W, putative short-chain dehydrogenase/reductase: chromatin immunoprecipitation-chip, cellular response to heat
- RAD27 (YKL113C), multifunctional nuclease RAD27: chromatin immunoprecipitation-chip, cellular response to heat
- SBA1 (YKL117W), Hsp90 cochaperone SBA1: chromatin immunoprecipitation-chip, cellular response to heat
- YPK1 (YKL126W), serine/threonine protein kinase YPK1: chromatin immunoprecipitation-chip, cellular response to heat
- SHE2 (YKL130C), She2p: chromatin immunoprecipitation-chip, cellular response to heat
- SDH3 (YKL141W), succinate dehydrogenase cytochrome b subunit SDH3: chromatin immunoprecipitation-chip, cellular response to heat
- MCR1 (YKL150W), cytochrome-b5 reductase: chromatin immunoprecipitation-chip, cellular response to heat
- MRPL38 (YKL170W), mitochondrial 54S ribosomal protein uL14m MRPL38: chromatin immunoprecipitation-chip, cellular response to heat
- STE3 (YKL178C), Ste3p: chromatin immunoprecipitation-chip, cellular response to heat
- RPL17A (YKL180W), 60S ribosomal protein uL22 RPL17A: chromatin immunoprecipitation-chip, cellular response to heat
- HYM1 (YKL189W), Hym1p: chromatin immunoprecipitation-chip, cellular response to heat
- PEX1 (YKL197C), AAA family ATPase peroxin 1: chromatin immunoprecipitation-chip, cellular response to heat
- PTK1 (YKL198C), putative serine/threonine protein kinase PTK1: chromatin immunoprecipitation-chip, cellular response to heat
- STE6 (YKL209C), ATP-binding cassette a-factor transporter STE6: chromatin immunoprecipitation-chip, cellular response to heat
- SAC1 (YKL212W), phosphatidylinositol-3-phosphatase SAC1: chromatin immunoprecipitation-chip, cellular response to heat
- DOA1 (YKL213C), Doa1p: chromatin immunoprecipitation-chip, cellular response to heat
- YRA2 (YKL214C), Yra2p: chromatin immunoprecipitation-chip, cellular response to heat
- URA1 (YKL216W), dihydroorotate dehydrogenase: chromatin immunoprecipitation-chip, cellular response to heat
- YKR015C, uncharacterized protein: chromatin immunoprecipitation-chip, cellular response to heat
- VPS51 (YKR020W), Vps51p: chromatin immunoprecipitation-chip, cellular response to heat
- RPC37 (YKR025W), DNA-directed RNA polymerase III subunit C37: chromatin immunoprecipitation-chip, cellular response to heat
- KAE1 (YKR038C), tRNA N6-adenosine threonylcarbamoyltransferase: chromatin immunoprecipitation-chip, cellular response to heat
- YKR041W, uncharacterized protein: chromatin immunoprecipitation-chip, cellular response to heat
- TRK2 (YKR050W), Trk2p: chromatin immunoprecipitation-chip, cellular response to heat
- AIM29 (YKR074W), Aim29p: chromatin immunoprecipitation-chip, cellular response to heat
- RPF2 (YKR081C), rRNA-binding ribosome biosynthesis protein RPF2: chromatin immunoprecipitation-chip, cellular response to heat
- NUP133 (YKR082W), Nup133p: chromatin immunoprecipitation-chip, cellular response to heat
- SKG1 (YKR100C), Skg1p: chromatin immunoprecipitation-chip, cellular response to heat
- DNM1 (YLL001W), dynamin-related GTPase DNM1: chromatin immunoprecipitation-chip, cellular response to heat
- RTT109 (YLL002W), H3 histone acetyltransferase RTT109: chromatin immunoprecipitation-chip, cellular response to heat
- SOF1 (YLL011W), rRNA-processing protein SOF1: chromatin immunoprecipitation-chip, cellular response to heat
- KNS1 (YLL019C), serine/threonine protein kinase KNS1: chromatin immunoprecipitation-chip, cellular response to heat
- SPA2 (YLL021W), Spa2p: chromatin immunoprecipitation-chip, cellular response to heat
- HSP104 (YLL026W), chaperone ATPase HSP104: chromatin immunoprecipitation-chip, cellular response to heat
- VPS13 (YLL040C), membrane morphogenesis protein VPS13: chromatin immunoprecipitation-chip, cellular response to heat
- RNP1 (YLL046C), Rnp1p: chromatin immunoprecipitation-chip, cellular response to heat
- FRE6 (YLL051C), putative ferric-chelate reductase: chromatin immunoprecipitation-chip, cellular response to heat
- YCT1 (YLL055W), Yct1p: chromatin immunoprecipitation-chip, cellular response to heat
- YLL056C, uncharacterized protein: chromatin immunoprecipitation-chip, cellular response to heat
- YLR001C, uncharacterized protein: chromatin immunoprecipitation-chip, cellular response to heat
- RLP24 (YLR009W), ATPase-activating ribosome biosynthesis protein: chromatin immunoprecipitation-chip, cellular response to heat
- TEN1 (YLR010C), Ten1p: chromatin immunoprecipitation-chip, cellular response to heat
- LOT6 (YLR011W), flavin-dependent quinone reductase: chromatin immunoprecipitation-chip, cellular response to heat
- IZH3 (YLR023C), Izh3p: chromatin immunoprecipitation-chip, cellular response to heat
- SED5 (YLR026C), t-SNARE syntaxin: chromatin immunoprecipitation-chip, cellular response to heat
- NFG1 (YLR042C), Nfg1p: chromatin immunoprecipitation-chip, cellular response to heat
- STU2 (YLR045C), Stu2p: chromatin immunoprecipitation-chip, cellular response to heat
- PER33 (YLR064W), Per33p: chromatin immunoprecipitation-chip, cellular response to heat
- PET309 (YLR067C), Pet309p: chromatin immunoprecipitation-chip, cellular response to heat
- FYV7 (YLR068W), Fyv7p: chromatin immunoprecipitation-chip, cellular response to heat
- LAM6 (YLR072W), Lam6p: chromatin immunoprecipitation-chip, cellular response to heat
- RFU1 (YLR073C), Rfu1p: chromatin immunoprecipitation-chip, cellular response to heat
- XDJ1 (YLR090W), Xdj1p: chromatin immunoprecipitation-chip, cellular response to heat
- GEP5 (YLR091W), Gep5p: chromatin immunoprecipitation-chip, cellular response to heat
- YPS1 (YLR120C), aspartyl protease: chromatin immunoprecipitation-chip, cellular response to heat
- APC2 (YLR127C), anaphase promoting complex subunit 2: chromatin immunoprecipitation-chip, cellular response to heat
- DPH6 (YLR143W), diphthine--ammonia ligase: chromatin immunoprecipitation-chip, cellular response to heat
- PEP3 (YLR148W), tethering complex subunit PEP3: chromatin immunoprecipitation-chip, cellular response to heat
- PUS5 (YLR165C), pseudouridine synthase PUS5: chromatin immunoprecipitation-chip, cellular response to heat
- TAG1 (YLR173W), Tag1p: chromatin immunoprecipitation-chip, cellular response to heat
- IDP2 (YLR174W), isocitrate dehydrogenase (NADP(+)) IDP2: chromatin immunoprecipitation-chip, cellular response to heat
- PBA1 (YLR199C), Pba1p: chromatin immunoprecipitation-chip, cellular response to heat
- YKE2 (YLR200W), tubulin-binding prefolding complex subunit YKE2: chromatin immunoprecipitation-chip, cellular response to heat
- ENT2 (YLR206W), epsin: chromatin immunoprecipitation-chip, cellular response to heat
- CRR1 (YLR213C), putative glycosylase: chromatin immunoprecipitation-chip, cellular response to heat
